MNXR105544: Amino Acid-Polyamine-Organocation (APC)

Reaction: L-leucine [side 1] + L-serine [side 2] = L-leucine [side 2] + L-serine [side 1]
Mass and charge balanced. Transport between compartments.
EC numbers: 2.A.3.8.1

The same reaction in each source database:
- BiGG r1590 (Amino Acid-Polyamine-Organocation (APC)): L-Serine [cytosol] + L-Leucine [extracellular] = L-Leucine [cytosol] + L-Serine [extracellular]
- VMH r1590: L-serine [extracellular] + L-leucine [cytosol] => L-serine [cytosol] + L-leucine [extracellular]
